Reaction: GA2 (homo sapiens) (MNXM1104128) + H2O (WATER) = beta-D-galactosyl-N-(tetracosanoyl)sphingosine (MNXM1105733) + N-acetyl-D-galactosamine (MNXM1105933)
Not balanced or not checked.
Compounds:
- GA2 (homo sapiens) (MNXM1104128; biggM:ga2_hs), C39H69N2O18*, charge 0, SMILES [*]C(=O)N[C@@H](CO[C@@H]1O[C@H](CO)[C@@H](O[C@@H]2O[C@H](CO)[C@H](O[C@@H]3O[C@H](CO)[C@H](O)[C@H](O)[C@H]3NC(C)=O)[C@H](O)[C@H]2O)[C@H](O)[C@H]1O)[C@H](O)/C=C/CCCCCCCCCCCCC
- H2O (WATER; mnx:WATER), H2O, charge 0, SMILES [H]O[H]
- beta-D-galactosyl-N-(tetracosanoyl)sphingosine (MNXM1105733; chebi:75186), C48H93NO8, charge 0, SMILES CCCCCCCCCCCCC/C=C/[C@@H](O)[C@H](CO[C@@H]1O[C@H](CO)[C@H](O)[C@H](O)[C@H]1O)NC(=O)CCCCCCCCCCCCCCCCCCCCCCC
- N-acetyl-D-galactosamine (MNXM1105933; chebi:28037), C8H15NO6, charge 0, SMILES CC(=O)N[C@H]1C(O)O[C@H](CO)[C@H](O)[C@@H]1O

The same reaction in each source database:
- BiGG: N-Acetyl-D-galactosamine + Galactosyl glucosyl ceramide = H2O H2O + GA2 (homo sapiens)

Names: Hexosaminidase A;Lysosomal Or Hexosaminidase B;Lysosomal; Beta-N-Acetylhexosaminidase

Source identifiers: BiGG HEXAHBl, BiGG HMR_0821
MetaNetX MNXR158152
